NKD1: pathway-derived functional interactions
Reactome functional interaction network. Organism: Homo sapiens.

NKD1 acts on [activation] FOS, JUN.
NKD1 acts on and is inhibited (-) by [activation, inhibition] NOTCH1.
NKD1 inhibits (-) [inhibition] PPP2R5D.
NKD1 inhibits (-) and is acted on by [activation, inhibition] CDK4, DVL1, WNT1.
NKD1 is acted on by [expression control] EGR1, MYC, TCF7L2.
NKD1 is functionally linked, without direction, to [same reaction] MAPK1, MAPK3.